MNXR205066: reaction in the MetaNetX namespace

Reaction: (9Z,12Z,15Z,18Z)-tetracosatetraenoyl-CoA (MNXM1104014) + H2O (WATER) = tetracosatetraenoic acid n-6 (MNXM1560768) + H(+) (MNXM1) + CoA (MNXM727276)
Mass and charge balanced.

The same reaction in each source database:
- VMH HMR_0418: Water + tetracosatetraenoyl coenzyme A => h + Coenzyme A + tetracosatetraenoic acid n-6
